Organism: Mus musculus

Receptors in cell-cell communication lists:
- Cd27 (CD27 antigen): listed by Baccin 2020, Cain 2020, CellChatDB v2, CellTalkDB, ConnectomeDB2025, LIANA mouse consensus, NicheNet v1, OmniPath ligrecextra, Skelly 2018, Yuzwa 2016; [this ligand] signalling; secreted signaling; KEGG: mmu04060; stimulation; Cytokine; membrane ligand; curators' verdict: not expressed; PMID 9366422, 9620608, 15723067, 7479974, 8120384, 8186199, 9767422, 9862673, 8580829, 12324477, 21917027, 33961781, 26697006, 34419446
- Tnfrsf13b (Tumor necrosis factor receptor superfamily member 13B): listed by LIANA mouse consensus
- Tnfrsf17 (Tumor necrosis factor receptor superfamily member 17): listed by LIANA mouse consensus

Ligand: Cd70
Protein name: CD70 antigen